MNXR201719: reaction in the MetaNetX namespace

Reaction: succinate [side 1] + dehydroepiandrosterone 3-sulfate [side 2] = succinate [side 2] + dehydroepiandrosterone 3-sulfate [side 1]
Mass and charge balanced. Transport between compartments.
Compounds:
- succinate (MNXM25; chebi:30031), C4H4O4, charge -2, SMILES O=C([O-])CCC(=O)[O-]
- dehydroepiandrosterone 3-sulfate (MNXM736990; chebi:57905), C19H27O5S, charge -1, SMILES C[C@]12CC[C@H](OS(=O)(=O)[O-])CC1=CC[C@@H]1[C@@H]2CC[C@]2(C)C(=O)CC[C@@H]12

The same reaction in each source database:
- Rhea 72371: dehydroepiandrosterone 3-sulfate(out) + succinate(in) = dehydroepiandrosterone 3-sulfate(in) + succinate(out)
